N-acetylneuraminate 9-phosphate phosphohydrolase
KEGG reaction R01805

Equation:
N-Acetylneuraminate 9-phosphate + H2O <=> N-Acetylneuraminate + Orthophosphate

Compounds:
* H2O (C00001, H2O)
* Orthophosphate (C00009, H3PO4)
* N-Acetylneuraminate (C00270, C11H19NO9)
* N-Acetylneuraminate 9-phosphate (C06241, C11H20NO12P)

Substrate-product pairs:
* N-Acetylneuraminate / N-Acetylneuraminate 9-phosphate (RC00017)

Pathways:
* Biosynthesis of various nucleotide sugars (map00541)
* Metabolic pathways (map01100)
* Biosynthesis of nucleotide sugars (map01250)

Modules:
* CMP-Neu5Ac/Neu5Gc biosynthesis, animals, UDP-GlcNAc => CMP-Neu5Ac => CMP-Neu5Gc (M00955)

Enzymes:
* N-acylneuraminate-9-phosphatase (EC 3.1.3.29)

Orthologs:
* N-acylneuraminate-9-phosphatase (NANP, K01097): human NANP
